Disease: Encephalopathy due to defective mitochondrial and peroxisomal fission
KEGG disease H01900
Category: Inherited metabolic disorder

Encephalopathy due to defective mitochondrial and peroxisomal fission (EMPF) is a very rare lethal disorder characterized by cerebral dysgenesis, hypotonia, seizures, lactic acidosis, elevated very long chain fatty acids, and abnormally elongated mitochondria and peroxisomes. It has been described that patients have mutations in DNM1L gene, which has a critical role in regulating the fission of both mitochondria and peroxisomes. Recently, it has been reported that mutations in mitochondrial fission factor (MFF) also cause Leigh-like encephalopathy, optic atrophy and peripheral neuropathy.

Genes
(EMPF1) DNM1L (dynamin 1 like)
(EMPF2) MFF (mitochondrial fission factor)

Pathways
Necroptosis (hsa04217)
NOD-like receptor signaling pathway (hsa04621)
TNF signaling pathway (hsa04668)

Classification
Human diseases in ICD-11 classification > 05 Endocrine, nutritional or metabolic diseases > Metabolic disorders > Inborn errors of metabolism > 5C53  Inborn errors of energy metabolism

Comment
See also H01354 Leigh syndrome.

Cross-references
ICD-11: 5C53.Y
OMIM: 614388 617086

References
Sheffer R et al. Postnatal microcephaly and pain insensitivity due to a de novo heterozygous DNM1L mutation causing impaired mitochondrial fission and function. Am J Med Genet A 170:1603-7 (2016) doi:10.1002/ajmg.a.37624
Waterham HR et al. A lethal defect of mitochondrial and peroxisomal fission. N Engl J Med 356:1736-41 (2007) PMID:17460227 [EMPF1]
Koch J et al. Disturbed mitochondrial and peroxisomal dynamics due to loss of MFF causes Leigh-like encephalopathy, optic atrophy and peripheral neuropathy. J Med Genet 53:270-8 (2016) PMID:26783368 [EMPF2]
